Curated chemical-gene interactions, Comparative Toxicogenomics Database
Organism: Homo sapiens

Interactions in context:
- the compound affects the reaction [sodium arsenite inhibits the reaction [[Dexamethasone co-treated with 1-Methyl-3-isobutylxanthine co-treated with INS protein] results in increased expression of ADIPOQ mRNA]] (PMID 23152186)

Compound: RES 701-1 (MeSH C087120)
